XPO1 mediated emergent drug resistance pathways
Selective inhibition of nuclear export: a promising approach in the shifting treatment paradigms for hematological neoplasms. Suresh Kumar Balasubramanian, et al. Leukemia. 2022;36(3):601-612. PMC8885406, F3

Increased XPO1 expression mediates nucleocytoplasmic displacement and inactivation of tumor suppressor proteins, leading to tumorigenesis as well as emergent drug resistance. Cytoplasmic dislocation of P53 is implicated in imatinib’s acquired drug resistance and PI3K inhibitor CYH33. Mislocalized topoisomerase 2α (TOP2A) to the cytoplasm is linked to doxorubicin resistance. Ibrutinib resistance is associated with XPO1 mediated nuclear export of inhibitors of NF- κB (IκB), P50, and P65, leading to activation of NF-κB signaling pathway. The nuclear export of FOXO3A is illustrated in acquired ibrutinib resistance, which XPO1 inhibitors can overcome. Platinum resistance is linked to β-catenin, which is regulated by the XPO1 mediated cytoplasmic displacement of Galectin 3.

Automatic matches of the figure's words to Homo sapiens gene names (unchecked): TOP2A, SET, CTNNB1
